Curated chemical-gene interactions, Comparative Toxicogenomics Database (part 4 of 8)
Organism: Homo sapiens

- the compound inhibits the reaction [Furazolidone results in increased expression of HSPA5 protein] (PMID 27996348)
- the compound inhibits the reaction [Tunicamycin results in increased expression of HSPA5 protein] (PMID 36640941)
- [Arsenic Trioxide co-treated with the compound] results in increased expression of HSPD1 protein (PMID 27430728)
- chromium mesoporphyrin inhibits the reaction [the compound inhibits the reaction [TNF protein results in increased expression of ICAM1 protein]] (PMID 17973899)
- the compound inhibits the reaction [Paclitaxel results in increased expression of ICAM1 protein] (PMID 16243823)
- the compound inhibits the reaction [Particulate Matter results in increased expression of ICAM1 protein] (PMID 29244817)
- the compound inhibits the reaction [titanium dioxide results in increased expression of ICAM1 protein] (PMID 29244817)
- the compound inhibits the reaction [TNF protein results in increased expression of ICAM1 mRNA] (PMID 16219905, 17666914)
- the compound inhibits the reaction [TNF protein results in increased expression of ICAM1 protein] (PMID 17666914, 17973899)
- the compound inhibits the reaction [IFNA1 protein results in increased expression of IFNAR2 protein] (PMID 17979888)
- the compound inhibits the reaction [Oxygen deficiency results in increased expression of IFNA1 mRNA] (PMID 23452621)
- the compound promotes the reaction [IFNA1 protein results in increased expression of IFNAR1 protein] (PMID 17979888)
- the compound promotes the reaction [IFNA1 protein results in increased expression of IL10 protein] (PMID 17979888)
- the compound promotes the reaction [IFNB1 protein results in increased expression of IFNAR1 protein] (PMID 17979888)
- the compound promotes the reaction [IFNB1 protein results in increased expression of IFNAR2 protein] (PMID 17979888)
- the compound promotes the reaction [IFNB1 protein results in increased expression of IL10 protein] (PMID 17979888)
- the compound promotes the reaction [IFNB1 protein results in increased phosphorylation of STAT4 protein] (PMID 17979888)
- the compound inhibits the reaction [IFNG protein results in increased expression of and results in increased phosphorylation of STAT1 protein] (PMID 16959222)
- the compound inhibits the reaction [IFNG protein results in increased expression of and results in increased phosphorylation of STAT3 protein] (PMID 16959222)
- the compound inhibits the reaction [Oxygen deficiency results in increased expression of IFNG mRNA] (PMID 23452621)
- the compound inhibits the reaction [[IGF1 protein co-treated with Estradiol] results in increased expression of JUN protein] (PMID 17458902)
- the compound inhibits the reaction [IGF1 protein results in increased activity of IGF1R protein] (PMID 17499312)
- the compound promotes the reaction [Folfox protocol results in decreased phosphorylation of and results in decreased activity of IGF1R protein] (PMID 17918158)
- the compound results in decreased phosphorylation of and results in decreased activity of IGF1R protein (PMID 17918158)
- Fluorouracil promotes the reaction [the compound results in decreased phosphorylation of and results in decreased activity of IGF1R protein] (PMID 17918158)
- [Arsenic Trioxide co-treated with the compound] results in increased expression of IGF2 protein (PMID 27430728)
- [Arsenic Trioxide co-treated with the compound] results in decreased expression of IGFBP1 protein (PMID 27430728)
- [Arsenic Trioxide co-treated with the compound] results in decreased expression of IGFBP2 protein (PMID 27430728)
- [Arsenic Trioxide co-treated with the compound] results in increased expression of IGFBP3 protein (PMID 27430728)
- [Arsenic Trioxide co-treated with the compound] results in increased expression of IGFBP4 protein (PMID 27430728)
- [Arsenic Trioxide co-treated with the compound] results in increased expression of IGFBP5 protein (PMID 27430728)
- the compound inhibits the reaction [bisphenol A results in increased expression of IKBKB protein modified form] (PMID 29793316)
- the compound inhibits the reaction [Oxygen deficiency results in increased expression of IKBKB mRNA] (PMID 23452621)
- the compound inhibits the reaction [TNF protein results in increased activity of IKBKB protein] (PMID 16219905)
- the compound inhibits the reaction [Oxygen deficiency results in increased expression of IKBKG mRNA] (PMID 23452621)
- the compound inhibits the reaction [nickel chloride results in increased expression of IL10 protein] (PMID 30016632)
- the compound inhibits the reaction [Oxygen deficiency results in increased expression of IL10 mRNA] (PMID 23452621)
- the compound inhibits the reaction [Oxygen deficiency results in increased expression of IL12A mRNA] (PMID 23452621)
- the compound inhibits the reaction [Oxygen deficiency results in increased expression of IL12B mRNA] (PMID 23452621)
- the compound inhibits the reaction [IL18 protein results in increased expression of VEGFA mRNA] (PMID 16368150)
- the compound inhibits the reaction [IL18 protein results in increased expression of VEGFA protein] (PMID 16368150)
- the compound inhibits the reaction [Lipopolysaccharides promotes the reaction [NFKB1 protein binds to IL18 promoter]] (PMID 17399992)
- the compound inhibits the reaction [Lipopolysaccharides promotes the reaction [RELA protein binds to IL18 promoter]] (PMID 17399992)
- the compound inhibits the reaction [[Air Pollutants results in increased abundance of Particulate Matter] which results in increased secretion of IL1B protein] (PMID 38698414)
- the compound inhibits the reaction [IL1B protein promotes the reaction [Shiga Toxin binds to globotriaosylceramide]] (PMID 16819191)
- the compound inhibits the reaction [IL1B protein results in decreased expression of ITGB1 protein] (PMID 17291458)
- the compound inhibits the reaction [IL1B protein results in increased degradation of NFKBIA protein] (PMID 16819191)
- the compound inhibits the reaction [IL1B protein results in increased expression of MMP9 protein] (PMID 17291458)
- the compound inhibits the reaction [IL1B protein results in increased expression of PTGES protein] (PMID 27645308)
- the compound inhibits the reaction [IL1B protein results in increased expression of PTGS2 protein] (PMID 17291458)
- the compound inhibits the reaction [IL1B protein results in increased localization of RELA protein] (PMID 16819191)
- the compound inhibits the reaction [IL1B protein results in increased phosphorylation of and results in increased activity of and results in increased localization of RELA protein] (PMID 17291458)
- the compound inhibits the reaction [IL1B protein results in increased phosphorylation of NFKBIA protein] (PMID 17291458)
- the compound inhibits the reaction [lipopolysaccharide, Escherichia coli O111 B4 results in increased secretion of IL1B protein] (PMID 18946510)
- the compound inhibits the reaction [nickel chloride results in increased expression of IL1B protein] (PMID 30016632)
- the compound inhibits the reaction [[TNF protein co-treated with IL1B protein] results in increased expression of IL6 mRNA] (PMID 17151092)
- the compound inhibits the reaction [[TNF protein co-treated with IL1B protein] results in increased expression of PTGS2 protein] (PMID 17151092)
- the compound inhibits the reaction [[TNF protein co-treated with IL1B protein] results in increased phosphorylation of MAPK14 protein] (PMID 17151092)
- the compound inhibits the reaction [TNF protein results in decreased expression of IL1B mRNA] (PMID 17273796)
- the compound results in decreased expression of and results in decreased secretion of IL2 protein (PMID 19761891)
- the compound inhibits the reaction [Acids results in increased expression of IL6 mRNA] (PMID 19074641)
- the compound inhibits the reaction [Acids results in increased secretion of IL6 protein] (PMID 19074641)
- the compound inhibits the reaction [[Air Pollutants results in increased abundance of Particulate Matter] which results in increased secretion of IL6 protein] (PMID 38698414)
- the compound inhibits the reaction [[benz(a)anthracene co-treated with TNF protein] results in increased expression of IL6 mRNA] (PMID 23396138)
- the compound inhibits the reaction [bisphenol A results in increased expression of IL6 mRNA] (PMID 29793316)
- the compound inhibits the reaction [bisphenol A results in increased expression of IL6 protein] (PMID 29793316)
- the compound inhibits the reaction [cadmium sulfate results in increased expression of IL6 mRNA] (PMID 22142850)
- the compound inhibits the reaction [cadmium sulfate results in increased secretion of IL6 protein] (PMID 22142850)
- the compound inhibits the reaction [IL6 protein results in increased expression of KLK3 mRNA] (PMID 18676361)
- the compound inhibits the reaction [IL6 protein results in increased expression of KLK3 protein] (PMID 18676361)
- the compound inhibits the reaction [Lipopolysaccharides results in increased expression of IL6 mRNA] (PMID 18209571)
- the compound inhibits the reaction [Lipopolysaccharides results in increased secretion of IL6 protein] (PMID 18357586)
- the compound inhibits the reaction [malondialdehyde-low density lipoprotein, human results in increased expression of IL6 protein] (PMID 33952798)
- the compound inhibits the reaction [nickel chloride results in increased expression of IL6 protein] (PMID 30016632)
- the compound inhibits the reaction [TNF protein results in decreased expression of IL6 mRNA] (PMID 17273796)
- MIR125A mRNA inhibits the reaction [the compound inhibits the reaction [malondialdehyde-low density lipoprotein, human results in increased expression of IL6 protein]] (PMID 33952798)
- SIRT6 protein promotes the reaction [the compound inhibits the reaction [malondialdehyde-low density lipoprotein, human results in increased expression of IL6 protein]] (PMID 33952798)
- tin protoporphyrin IX inhibits the reaction [the compound inhibits the reaction [Lipopolysaccharides results in increased secretion of IL6 protein]] (PMID 18357586)
- the compound inhibits the reaction [Trichloroethylene results in increased expression of IL6R protein] (PMID 34233590)
- the compound inhibits the reaction [Trichloroethylene results in increased expression of IL6ST protein] (PMID 34233590)
- the compound inhibits the reaction [INSIG2 protein results in decreased expression of LDLR mRNA] (PMID 18704882)
- the compound inhibits the reaction [bisphenol A results in decreased expression of INSR protein modified form] (PMID 29793316)
- the compound inhibits the reaction [Oxygen deficiency results in increased expression of IRAK1 mRNA] (PMID 23452621)
- the compound inhibits the reaction [Oxygen deficiency results in increased expression of IRAK2 mRNA] (PMID 23452621)
- the compound inhibits the reaction [bisphenol A results in increased expression of IRS1 protein modified form] (PMID 29793316)
- Calcitriol promotes the reaction [the compound results in increased expression of ITGAM] (PMID 9112257)
- Tretinoin promotes the reaction [the compound results in increased expression of ITGAM] (PMID 9112257)
- the compound inhibits the reaction [MAP3K1 protein results in increased expression of IVL mRNA] (PMID 17148446)
- the compound inhibits the reaction [PRKCD protein results in increased expression of IVL mRNA] (PMID 17148446)
- the compound inhibits the reaction [PRKCE protein results in increased expression of IVL mRNA] (PMID 17148446)
- the compound inhibits the reaction [PRKCH protein results in increased expression of IVL mRNA] (PMID 17148446)
- the compound inhibits the reaction [Tetradecanoylphorbol Acetate results in increased expression of IVL mRNA] (PMID 17148446)
- Arsenic Trioxide promotes the reaction [the compound results in decreased expression of JAK2 protein] (PMID 36352148)
- the compound inhibits the reaction [Trichloroethylene results in increased phosphorylation of JAK2 protein] (PMID 34233590)
- the compound inhibits the reaction [benzyl isothiocyanate results in increased expression of and results in increased phosphorylation of JUN protein] (PMID 31587482)
- the compound inhibits the reaction [Oxygen deficiency results in increased expression of JUN mRNA] (PMID 23452621)
- the compound inhibits the reaction [Tetradecanoylphorbol Acetate results in increased expression of and results in increased activity of JUN protein] (PMID 18628248)
- the compound inhibits the reaction [Tetradecanoylphorbol Acetate results in increased expression of JUN protein] (PMID 17148446)
- benzyloxycarbonylleucyl-leucyl-leucine aldehyde inhibits the reaction [the compound inhibits the reaction [Tetradecanoylphorbol Acetate results in increased expression of JUNB protein]] (PMID 17148446)
- the compound inhibits the reaction [Tetradecanoylphorbol Acetate results in increased expression of JUNB protein] (PMID 17148446)
- the compound inhibits the reaction [Tetradecanoylphorbol Acetate results in increased expression of JUND protein] (PMID 17148446)
- [bisdemethoxycurcumin co-treated with the compound co-treated with demethoxycurcumin] inhibits the reaction [VEGFA protein results in increased phosphorylation of KDR protein] (PMID 35752269)
- the compound inhibits the reaction [VEGFA protein results in increased phosphorylation of KDR protein] (PMID 35752269)
- the compound inhibits the reaction [Hydrogen Peroxide results in decreased expression of KEAP1 mRNA] (PMID 31521693)
- the compound inhibits the reaction [KEAP1 protein results in increased ubiquitination of NFE2L2 protein] (PMID 34758851)
- [the compound co-treated with Arsenic Trioxide] results in decreased expression of KLK2 mRNA (PMID 35487055)
- the compound inhibits the reaction [Metribolone results in increased expression of KLK3 mRNA] (PMID 18676361)
- the compound inhibits the reaction [Metribolone results in increased expression of KLK3 protein] (PMID 18676361)
- the compound results in decreased expression of and results in decreased secretion of KLK3 protein (PMID 18676361, 18719366)
- trichostatin A inhibits the reaction [the compound results in decreased expression of KLK3 mRNA] (PMID 22258452)
- the compound promotes the reaction [sodium arsenite results in increased expression of LAMP1 protein] (PMID 34758851)
- NFE2L2 protein affects the reaction [the compound promotes the reaction [sodium arsenite results in increased expression of LAMP1 protein]] (PMID 34758851)
- the compound inhibits the reaction [Hypochlorous Acid results in increased activity of LDHA protein] (PMID 36924976)
- the compound inhibits the reaction [Sirolimus results in increased expression of LDHA protein] (PMID 36640941)
- the compound results in increased expression of and results in increased activity of LDLR protein (PMID 18704882)
- the compound inhibits the reaction [Arsenic results in decreased expression of LIG3 mRNA] (PMID 21332098)
- the compound inhibits the reaction [Arsenic results in decreased expression of LIG3 protein] (PMID 21332098)
- the compound inhibits the reaction [Arsenic results in decreased expression of LIG4 mRNA] (PMID 21332098)
- the compound inhibits the reaction [Arsenic results in decreased expression of LIG4 protein] (PMID 21332098)
- [Arsenic Trioxide co-treated with the compound] results in increased expression of LTA protein (PMID 27430728)
- the compound inhibits the reaction [Oxygen deficiency results in increased expression of LTBR mRNA] (PMID 23452621)
- 3-methyladenine inhibits the reaction [the compound results in increased lipidation of MAP1LC3B protein] (PMID 34634291)
- 3-nitropropionic acid inhibits the reaction [the compound results in increased localization of MAP1LC3B protein] (PMID 37634662)
- 4-phenylbutyric acid inhibits the reaction [the compound results in decreased expression of MAP1LC3B protein] (PMID 36640941)
- bafilomycin A1 promotes the reaction [the compound results in increased lipidation of MAP1LC3B protein] (PMID 34634291)
- the compound inhibits the reaction [4-phenylbutyric acid results in decreased expression of MAP1LC3B protein] (PMID 36640941)
- the compound inhibits the reaction [Sirolimus results in increased expression of MAP1LC3B protein] (PMID 36640941)
- the compound inhibits the reaction [Tunicamycin results in increased expression of MAP1LC3B protein] (PMID 36640941)
- Sirolimus promotes the reaction [the compound results in increased lipidation of MAP1LC3B protein] (PMID 34634291)
- U 0126 inhibits the reaction [the compound results in increased lipidation of MAP1LC3B protein] (PMID 34634291)
- MAP2K1 protein inhibits the reaction [the compound inhibits the reaction [Mitomycin results in increased expression of RAD51 protein]] (PMID 21810436)
- MAP2K1 protein inhibits the reaction [the compound inhibits the reaction [Mitomycin results in increased phosphorylation of MAPK1 protein]] (PMID 21810436)
- MAP2K1 protein inhibits the reaction [the compound inhibits the reaction [Mitomycin results in increased phosphorylation of MAPK3 protein]] (PMID 21810436)
- MAP2K1 results in decreased susceptibility to [the compound co-treated with Mitomycin] (PMID 21810436)
- MAP2K2 protein inhibits the reaction [the compound inhibits the reaction [Mitomycin results in increased expression of RAD51 protein]] (PMID 21810436)
- MAP2K2 protein inhibits the reaction [the compound inhibits the reaction [Mitomycin results in increased phosphorylation of MAPK1 protein]] (PMID 21810436)
- MAP2K2 protein inhibits the reaction [the compound inhibits the reaction [Mitomycin results in increased phosphorylation of MAPK3 protein]] (PMID 21810436)
- MAP2K2 results in decreased susceptibility to [the compound co-treated with Mitomycin] (PMID 21810436)
- the compound inhibits the reaction [Oxygen deficiency results in increased expression of MAP3K1 mRNA] (PMID 23452621)
- Acetylcysteine inhibits the reaction [the compound results in increased phosphorylation of MAPK1 protein] (PMID 18357586)
- Arsenic Trioxide promotes the reaction [the compound results in increased phosphorylation of and results in increased activity of MAPK1 protein] (PMID 20605902)
- [bisdemethoxycurcumin co-treated with the compound co-treated with demethoxycurcumin] inhibits the reaction [VEGFA protein results in increased phosphorylation of MAPK1 protein] (PMID 35752269)
- Bortezomib promotes the reaction [the compound results in decreased phosphorylation of MAPK1 protein] (PMID 19383353)
- the compound inhibits the reaction [Acids results in increased phosphorylation of MAPK1 protein] (PMID 19074641)
- the compound inhibits the reaction [bromopyruvate results in increased phosphorylation of MAPK1 protein] (PMID 24307199)
- the compound inhibits the reaction [cadmium sulfate results in increased phosphorylation of and results in increased activity of MAPK1 protein] (PMID 22142850)
- the compound inhibits the reaction [Furazolidone results in increased phosphorylation of MAPK1 protein] (PMID 27996348)
- the compound inhibits the reaction [Mitomycin results in increased phosphorylation of MAPK1 protein] (PMID 21810436)
- the compound inhibits the reaction [Nicotine results in increased phosphorylation of MAPK1 protein] (PMID 20727180)
- the compound inhibits the reaction [VEGFA protein results in increased phosphorylation of MAPK1 protein] (PMID 35752269)
- [the compound results in decreased activity of MAPK1 protein] which results in increased susceptibility to Cisplatin (PMID 21493726)
- the compound results in increased phosphorylation of and results in increased activity of MAPK1 protein (PMID 18357586, 20605902)
- rottlerin inhibits the reaction [the compound results in increased expression of MAPK1 protein] (PMID 18357586)
- U 0126 inhibits the reaction [the compound results in increased phosphorylation of MAPK1 protein] (PMID 34634291)
- U 0126 promotes the reaction [the compound inhibits the reaction [Mitomycin results in increased phosphorylation of MAPK1 protein]] (PMID 21810436)
- the compound inhibits the reaction [Hydrogen Peroxide results in increased expression of MAPK14 mRNA] (PMID 31521693)
- Acetylcysteine inhibits the reaction [the compound results in increased phosphorylation of MAPK3 protein] (PMID 18357586)
- Arsenic Trioxide promotes the reaction [the compound results in increased phosphorylation of and results in increased activity of MAPK3 protein] (PMID 20605902)
- [bisdemethoxycurcumin co-treated with the compound co-treated with demethoxycurcumin] inhibits the reaction [VEGFA protein results in increased phosphorylation of MAPK3 protein] (PMID 35752269)
- Bortezomib promotes the reaction [the compound results in decreased phosphorylation of MAPK3 protein] (PMID 19383353)
- the compound inhibits the reaction [Acids results in increased phosphorylation of MAPK3 protein] (PMID 19074641)
- the compound inhibits the reaction [bromopyruvate results in increased phosphorylation of MAPK3 protein] (PMID 24307199)
- the compound inhibits the reaction [cadmium sulfate results in increased phosphorylation of and results in increased activity of MAPK3 protein] (PMID 22142850)
- the compound inhibits the reaction [Mitomycin results in increased phosphorylation of MAPK3 protein] (PMID 21810436)
- the compound inhibits the reaction [Nicotine results in increased phosphorylation of MAPK3 protein] (PMID 20727180)
- the compound inhibits the reaction [VEGFA protein results in increased phosphorylation of MAPK3 protein] (PMID 35752269)
- [the compound results in decreased activity of MAPK3 protein] which results in increased susceptibility to Cisplatin (PMID 21493726)
- the compound results in increased phosphorylation of and results in increased activity of MAPK3 protein (PMID 18357586, 20605902)
- rottlerin inhibits the reaction [the compound results in increased expression of MAPK3 protein] (PMID 18357586)
- U 0126 inhibits the reaction [the compound results in increased phosphorylation of MAPK3 protein] (PMID 34634291)
- U 0126 promotes the reaction [the compound inhibits the reaction [Mitomycin results in increased phosphorylation of MAPK3 protein]] (PMID 21810436)
- the compound inhibits the reaction [Hydrogen Peroxide results in increased expression of MAPK8 mRNA] (PMID 31521693)
- the compound inhibits the reaction [Nicotine results in increased phosphorylation of MAPK8 protein] (PMID 20727180)
- the compound inhibits the reaction [Hydrogen Peroxide results in decreased expression of MAPT mRNA] (PMID 31521693)
- [the compound co-treated with Arsenic Trioxide] results in decreased expression of MCL1 protein (PMID 34675983)
- the compound inhibits the reaction [bisphenol A results in increased phosphorylation of MDM2 protein] (PMID 24831732)
- the compound results in increased expression of and results in increased activity of MGMT protein (PMID 16950796)
- the compound inhibits the reaction [malondialdehyde-low density lipoprotein, human results in increased expression of MIR125A mRNA] (PMID 33952798)
- MIR125A mRNA inhibits the reaction [the compound inhibits the reaction [malondialdehyde-low density lipoprotein, human results in increased expression of TNF protein]] (PMID 33952798)
- the compound inhibits the reaction [[ferrous sulfate co-treated with aluminum sulfate] results in increased expression of MIR146A mRNA] (PMID 22099153)
- the compound inhibits the reaction [bisphenol A results in increased expression of MIR19A mRNA] (PMID 24831732)
- NRIP1 mRNA alternative form inhibits the reaction [the compound results in increased expression of MIR532 mRNA] (PMID 37471645)
- the compound inhibits the reaction [benzyl isothiocyanate results in increased expression of MIR99A mRNA] (PMID 31587482)
- the compound inhibits the reaction [Chloramphenicol results in increased expression of MMP13 mRNA] (PMID 20338993)
- the compound inhibits the reaction [4,6-dimorpholino-N-(4-nitrophenyl)-1,3,5-triazin-2-amine results in increased expression of MMP2 protein] (PMID 36640941)
- the compound inhibits the reaction [Sirolimus results in increased expression of MMP2 protein] (PMID 36640941)
- the compound inhibits the reaction [VEGFA protein results in increased expression of and results in increased activity of MMP2 protein] (PMID 25447407)
- the compound inhibits the reaction [VIP protein results in increased activity of MMP2 protein] (PMID 19189304)
- the compound results in decreased secretion of and results in decreased activity of MMP2 protein modified form (PMID 18495463)
- TNFSF10 protein promotes the reaction [the compound results in decreased expression of MMP2 protein] (PMID 18226269)
- the compound inhibits the reaction [epigallocatechin gallate results in increased expression of MMP7 protein] (PMID 17928719)
- the compound inhibits the reaction [Oxygen deficiency results in increased expression of MMP7 mRNA] (PMID 23452621)
- the compound inhibits the reaction [Tretinoin results in increased expression of MMP7 mRNA] (PMID 17928719)
- 3-caffeoyl-4-dihydrocaffeoylquinic acid promotes the reaction [the compound inhibits the reaction [Tetradecanoylphorbol Acetate results in increased expression of MMP9 mRNA]] (PMID 20599481)
- 4-methyl-N1-(3-phenylpropyl)benzene-1,2-diamine promotes the reaction [the compound inhibits the reaction [Tetradecanoylphorbol Acetate results in increased expression of MMP9 mRNA]] (PMID 20152819)
- 4-methyl-N1-(3-phenylpropyl)benzene-1,2-diamine promotes the reaction [the compound inhibits the reaction [Tetradecanoylphorbol Acetate results in increased expression of MMP9 protein]] (PMID 20152819)
- the compound inhibits the reaction [4,6-dimorpholino-N-(4-nitrophenyl)-1,3,5-triazin-2-amine results in increased expression of MMP9 protein] (PMID 36640941)
- the compound inhibits the reaction [Cadmium results in increased expression of MMP9 mRNA] (PMID 26514923)
- the compound inhibits the reaction [Paclitaxel results in increased expression of MMP9 protein] (PMID 16243823)
- the compound inhibits the reaction [Sirolimus results in increased expression of MMP9 protein] (PMID 36640941)
- the compound inhibits the reaction [Tetradecanoylphorbol Acetate results in increased expression of and results in increased activity of MMP9 protein] (PMID 18628248)
- the compound inhibits the reaction [Tetradecanoylphorbol Acetate results in increased expression of MMP9 mRNA] (PMID 20152819, 20599481, 21354279)
- the compound inhibits the reaction [Tetradecanoylphorbol Acetate results in increased expression of MMP9 protein] (PMID 20152819, 21354279, 24211270)
- the compound inhibits the reaction [TNF protein results in increased expression of MMP9 mRNA] (PMID 16219905)
- the compound inhibits the reaction [TNF protein results in increased expression of MMP9 protein] (PMID 17291458, 17640567)
- the compound inhibits the reaction [VIP protein results in increased activity of MMP9 protein] (PMID 19189304)
- the compound promotes the reaction [3-caffeoyl-4-dihydrocaffeoylquinic acid inhibits the reaction [Tetradecanoylphorbol Acetate results in increased expression of MMP9 mRNA]] (PMID 20599481)

Compound: Curcumin (MeSH D003474)
